A KEGG ortholog group

## Diseases
* Nephronophthisis (H00537)
* Deafness, autosomal recessive (H00605)

## Functional classification
* KEGG Orthology (KO) > Brite Hierarchies > Protein families: signaling and cellular processes > Cilium and associated proteins
* Cilium and associated proteins > Primary cilia and associated proteins > Nephronophthisis-related proteins

This ortholog is doublecortin domain-containing protein 2.
KEGG ortholog K23405
Symbol: DCDC2

## Genes in model organisms
* Homo sapiens (human): DCDC2B, DCDC2, DCDC2C
* Mus musculus (house mouse): Dcdc2b, Dcdc2a
* Rattus norvegicus (rat): Dcdc2a, Dcdc2c, Dcdc2b
* Danio rerio (zebrafish): dcdc2c, dcdc2b

## Cross-references
* GO: 0019894

## References
* Van Den Eynde BJ et al. A new antigen recognized by cytolytic T lymphocytes on a human kidney tumor results from reverse strand transcription. J Exp Med 190:1793-800 (1999) doi:10.1084/jem.190.12.1793
